RHEA:82447: a N-[omega-(9R,10R)-epoxy-(13R)-hydroxy-(11E)-octadecenoyloxy]acyl-beta-D-glucosyl-(1<->1)-sphing-4E-enine + NAD(+) = a N-[omega-(9R,10R)-epoxy-13-oxo-(11E)-octadecenoyloxy]acyl-beta-D-glucosyl-(1<->1)-sphing-4E-enine + NADH + H(+)

Left side:
- a N-[omega-(9R,10R)-epoxy-(13R)-hydroxy-(11E)-octadecenoyloxy]acyl-beta-D-glucosyl-(1<->1)-sphing-4E-enine [N-[ω-(9R,10R)-epoxy-(13R)-hydroxy-(11E)-octadecenoyloxy]acyl-β-D-glucosyl-(1↔1)-sphingosine]: CHEBI:134626; formula C43H77NO12R, charge 0; SMILES CCCCCCCCCCCCC/C=C/[C@@H](O)[C@H](CO[C@@H]1O[C@H](CO)[C@@H](O)[C@H](O)[C@H]1O)NC(=O)*OC(=O)CCCCCCC[C@H]1O[C@@H]1/C=C/[C@H](O)CCCCC
- NAD(+) [NAD(1−)]: CHEBI:57540; formula C21H26N7O14P2, charge -1; SMILES NC(=O)c1ccc[n+]([C@@H]2O[C@H](COP(=O)([O-])OP(=O)([O-])OC[C@H]3O[C@@H](n4cnc5c(N)ncnc54)[C@H](O)[C@@H]3O)[C@@H](O)[C@H]2O)c1
Right side:
- a N-[omega-(9R,10R)-epoxy-13-oxo-(11E)-octadecenoyloxy]acyl-beta-D-glucosyl-(1<->1)-sphing-4E-enine [N-[ω-(9R,10R)-epoxy-13-keto-(11E)-octadecenoyloxy]acyl-β-D-glucosyl-(1↔1)-sphingosine]: CHEBI:232325; formula C43H75NO12R, charge 0; SMILES CCCCCCCCCCCCC/C=C/[C@@H](O)[C@H](CO[C@@H]1O[C@H](CO)[C@@H](O)[C@H](O)[C@H]1O)NC(=O)*OC(=O)CCCCCCC[C@H]1O[C@@H]1/C=C/C(=O)CCCCC
- NADH [NADH(2−)]: CHEBI:57945; formula C21H27N7O14P2, charge -2; SMILES NC(=O)C1=CN([C@@H]2O[C@H](COP(=O)([O-])OP(=O)([O-])OC[C@H]3O[C@@H](n4cnc5c(N)ncnc54)[C@H](O)[C@@H]3O)[C@@H](O)[C@H]2O)C=CC1
- H(+) [hydron]: CHEBI:15378; formula H, charge 1; SMILES [H+]
Reaction SMILES (left to right): CCCCCCCCCCCCC/C=C/[C@@H](O)[C@H](CO[C@@H]1O[C@H](CO)[C@@H](O)[C@H](O)[C@H]1O)NC(=O)*OC(=O)CCCCCCC[C@H]1O[C@@H]1/C=C/[C@H](O)CCCCC.NC(=O)C1=CC=C[N+]([C@@H]2O[C@H](COP(=O)([O-])OP(=O)([O-])OC[C@H]3O[C@@H](N4C=NC5=C4N=CN=C5N)[C@H](O)[C@@H]3O)[C@@H](O)[C@H]2O)=C1>>CCCCCCCCCCCCC/C=C/[C@@H](O)[C@H](CO[C@@H]1O[C@H](CO)[C@@H](O)[C@H](O)[C@H]1O)NC(=O)*OC(=O)CCCCCCC[C@H]1O[C@@H]1/C=C/C(=O)CCCCC.NC(=O)C1=CN([C@@H]2O[C@H](COP(=O)([O-])OP(=O)([O-])OC[C@H]3O[C@@H](N4C=NC5=C4N=CN=C5N)[C@H](O)[C@@H]3O)[C@@H](O)[C@H]2O)C=CC1.[H+]
Status: approved, chemically balanced.

Enzymes curated in Swiss-Prot (3 proteins, 3 organisms):
- Homo sapiens (Human): SDR9C7, Short-chain dehydrogenase/reductase family 9C member 7 (Q8NEX9; physiological direction left-to-right; experimental; PMID:31671075)
- Bos taurus (Bovine): SDR9C7, Short-chain dehydrogenase/reductase family 9C member 7 (A4IFM3; physiological direction left-to-right; by similarity)
- Mus musculus (Mouse): Sdr9c7, Short-chain dehydrogenase/reductase family 9C member 7 (Q8K3P0; physiological direction left-to-right; by similarity)

Literature: PMID:31671075
